diethyl maleate
organism not stated, Comparative Toxicogenomics Database, MeSH C014476

Diethyl maleate results in increased activity of protein:
- NFE2L2 (PMID 30261343)

Diethyl maleate results in decreased susceptibility to protein:
- TNF (PMID 22023385)

Effects on cell and tissue processes:
- diethyl maleate results in increased membrane lipid catabolic process, in Hepatocytes, Cells, Cultured, Microsomes (PMID 3505239)
